Slc38a8 mouse PMID:37862028
Organism: Mus musculus
Type: Gene Ontology causal activity model
Gene products: Slc38a8

Activities:
1. activity of Slc38a8 [PMID 37862028]
   occurs in: retina [PMID 37862028]
   is causally upstream of or within neuron projection development [PMID 37862028]
2. activity of Slc38a8 [PMID 37862028]
   is causally upstream of or within retinal pigment epithelium development [PMID 37862028]
3. activity of Slc38a8 [PMID 37862028]
   is causally upstream of or within visual perception [PMID 37862028]